# cyclosporin A
Type: peptide, approved drug

Targets:
1. ABCG2 [ABCG2] (inhibitor, inhibition; pKi 6.3; human; PMID 11437380)
2. FPR1 [FPR1] (antagonist; pEC50 6.2-6.3; human; PMID 9310346)
3. OATP1B1 [SLCO1B1] (inhibitor, inhibition, non-selective; pKi 7.3; human; PMID 14530907, 22541068)
4. OATP1B3 [SLCO1B3] (inhibitor, inhibition, non-selective; pIC50 6.1; human; PMID 17496208, 22541068)
5. peptidylprolyl isomerase A [PPIA] (inhibitor, inhibition; pKi 7.8; human; PMID 31406003)
6. peptidylprolyl isomerase A [PPIA] (inhibitor, inhibition; pIC50 8.3; human; Inhibition of the phosphatase activity of calcineurin in Jurkat cells.; PMID 1373887)
7. peptidylprolyl isomerase D [PPID] (inhibitor, inhibition; pIC50 8.0; human; PMID 30558250, 31406003)
8. Sodium/bile acid and sulphated solute cotransporter 1 [SLC10A1] (inhibitor, inhibition, non-selective; pIC50 6.0; human; PMID 10565843)
9. Sodium/bile acid and sulphated solute cotransporter 1 [SLC10A1] (inhibitor, inhibition, non-selective; pKi 5.1; human; PMID 23339484)